Ortholog: gem associated protein 4
KEGG ortholog K13132
Symbol: GEMIN4

Diseases
* Neurodevelopmental disorder with microcephaly, cataracts, and renal abnormalities (H02986)

Functional classification
* KEGG Orthology (KO) > Brite Hierarchies > Protein families: genetic information processing > Spliceosome
* Spliceosome > Other splicing related proteins > Proteins involved in snRNP biogenesis > SMN complex factors

Genes in model organisms
* Homo sapiens (human): GEMIN4
* Mus musculus (house mouse): Gemin4
* Rattus norvegicus (rat): Gemin4
* Danio rerio (zebrafish): gemin4

References
* Chari A et al. An assembly chaperone collaborates with the SMN complex to generate spliceosomal SnRNPs. Cell 135:497-509 (2008) doi:10.1016/j.cell.2008.09.020
